Pathway figure: Ras/Sos and Ras/Raf are implicated in the MAP/ERK signaling pathway
Paper: Structure-Based Inhibition of Protein-Protein Interactions. Andrew M. Watkins, et al. Eur J Med Chem. ;94:480-488. PMC4362920, F5

Caption: Ras/Sos and Ras/Raf are implicated in the MAP/ERK signaling pathway. Ras interacts with Sos only when a receptor tyrosine kinase binds its substrate and recruits Sos to the membrane. Following the Ras/Raf association depicted, Raf phosphorylates Mek, which phosphorylates MAPK, which modulates the activity of many downstream effectors.
